MNXR202678: reaction in the MetaNetX namespace

Reaction: (2R)-2-(furan-2-yl)-2-hydroxyacetonitrile (MNXM1379824) = furfural (MNXM54039) + hydrogen cyanide (MNXM727657)
Mass and charge balanced.
Compounds:
- (2R)-2-(furan-2-yl)-2-hydroxyacetonitrile (MNXM1379824; chebi:197329), C6H5NO2, charge 0, SMILES N#C[C@@H](O)C1=CC=CO1
- furfural (MNXM54039; chebi:34768), C5H4O2, charge 0, SMILES O=CC1=CC=CO1
- hydrogen cyanide (MNXM727657; chebi:18407), CHN, charge 0, SMILES [H]C#N

The same reaction in each source database:
- Rhea 77519: furfural + hydrogen cyanide = (2R)-2-(furan-2-yl)-2-hydroxyacetonitrile
